Jub: innate immunity interactions
Curated in InnateDB. Organism: Mus musculus.

- Epor interacts with Jub (physical association). two hybrid, PMID 10330178
- Jub interacts with Grb2 (physical association). anti bait coimmunoprecipitation, PMID 15630473; anti bait coimmunoprecipitation, fibroblast, embryonic fibroblast cell line, PMID 10330178